Ortholog: astacin-like metalloendopeptidase
KEGG ortholog K08778
Symbol: ASTL
EC: 3.4.-.-

Diseases:
Oocyte/zygote/embryo maturation arrest (H01897)

Functional classification:
KEGG Orthology (KO) > Brite Hierarchies > Protein families: metabolism > Peptidases and inhibitors
Peptidases and inhibitors > Metallo peptidases > Family M12: astacin/adamalysin family

Genes in model organisms:
Homo sapiens (human): ASTL
Mus musculus (house mouse): Astl
Rattus norvegicus (rat): Astl

References:
Burkart AD et al. Ovastacin, a cortical granule protease, cleaves ZP2 in the zona pellucida to prevent polyspermy. J Cell Biol 197:37-44 (2012) PMID:22472438
